ModelSEED model template for fungi. Each reaction is followed by the functional roles that bring it into a model.

2-Chloro-5-oxo-2,5-dihydrofuran-2-acetate <=> H+ + 3-Chloro-cis,cis-muconate (rxn02970; conditional)
H+ + 3-Chloro-cis,cis-muconate <=> CO2 + Cl- + Protoanemonin (rxn03691; conditional)
Cl- + trans-2-Chlorodienelactone <=> 2,5-Dichloro-cis,cis-muconate (rxn03693; conditional)
O2 + Quinol <=> H+ + 4-Hydroxymuconic semialdehyde (rxn03560; gapfilling)
H2O + NAD + 4-Hydroxymuconic semialdehyde <=> NADH + 2 H+ + Maleylacetate (rxn03551; conditional)
H2O + 4-Carboxymethylenebut-2-en-4-olide <=> H+ + Maleylacetate (rxn02747; conditional)
H2O + trans-4-Carboxymethylenebut-2-en-4-olide <=> H+ + Maleylacetate (rxn04653; conditional)
NADPH + O2 + H+ + Resorcin <=> H2O + NADP + Hydroxyquinol (rxn03563; conditional)
O2 + Hydroxyquinol <=> 2 H+ + Maleylacetate (rxn02745; conditional)
  requires: hydroxyquinol 1,2-dioxygenase (EC 1.13.11.37)
H2O + Chloroacetic acid <=> H+ + Cl- + Glycolate (rxn03599; conditional)
2,4-Dichloro-cis,cis-muconate <=> Cl- + trans-2-Chlorodienelactone (rxn03694; conditional)
Benzene hexachloride <=> H+ + Cl- + gamma-Pentachlorocyclohexene (rxn03687; conditional)
gamma-Pentachlorocyclohexene <=> H+ + Cl- + 1,3,4,6-Tetrachloro-1,4-cyclohexadiene (rxn03688; conditional)
H2O + 1,3,4,6-Tetrachloro-1,4-cyclohexadiene <=> H+ + Cl- + 2,4,5-Trichloro-2,5-cyclohexadiene-1-ol (rxn03670; conditional)
H2O + 2,4,5-Trichloro-2,5-cyclohexadiene-1-ol <=> H+ + Cl- + 2,5-Dichloro-2,5-cyclohexadiene-1,4-diol (rxn03671; conditional)
NAD + 2,5-Dichloro-2,5-cyclohexadiene-1,4-diol <=> NADH + H+ + 2,5-Dichlorohydroquinone (rxn03557; conditional)
2 GSH + 2,5-Dichlorohydroquinone <=> H+ + Cl- + Oxidized glutathione + Chloroquinol (rxn03581; conditional)
H+ + Cl- + Trichlorobenzene A <=> 1,3,4,6-Tetrachloro-1,4-cyclohexadiene (rxn03779; gapfilling)
NAD + 3,6-Dichloro-cis-1,2-dihydroxycyclohexa-3,5-diene <=> NADH + H+ + 3,6-Dichlorocatechol (rxn03698; conditional)
O2 + 3,6-Dichlorocatechol <=> 2 H+ + 2,5-Dichloro-cis,cis-muconate (rxn03709; gapfilling)
O2 + 2-Oxoglutarate + 2,4-D <=> CO2 + Succinate + Glyoxalate + 2,4-Dichlorophenol (rxn03719; gapfilling)
NADPH + O2 + H+ + 2,4-Dichlorophenol <=> H2O + NADP + 3,5-Dichlorocatechol (rxn02807; conditional)
O2 + 3,5-Dichlorocatechol <=> 2 H+ + 2,4-Dichloro-cis,cis-muconate (rxn03707; gapfilling)
NADH + O2 + H+ + p-Dichlorobenzene <=> NAD + 3,6-Dichloro-cis-1,2-dihydroxycyclohexa-3,5-diene (rxn03729; conditional)
NADH + O2 + 2 H+ + 2,6-Dichlorophenol <=> H2O + NAD + 2,6-Dichlorohydroquinone (rxn03748; conditional)
H2O + O2 + 2,6-Dichlorohydroquinone <=> 3 H+ + Cl- + 2-Chloromaleylacetate (rxn03708; gapfilling)
H2O + cis-2-Chlorodienelactone <=> H+ + 2-Chloromaleylacetate (rxn03801; conditional)
cis-2-Chlorodienelactone <=> trans-2-Chlorodienelactone (rxn03142; conditional)
2 NADH + O2 + 2 H+ + 2,4,6-Trichlorophenol <=> H2O + 2 NAD + Cl- + 2,6-Dichlorohydroquinone (rxn03749; conditional)
H2O + 2,6-Dichlorohydroquinone <=> H+ + Cl- + 6-Chlorohydroxyquinol (rxn03745; gapfilling)
5,6-Dichloro-1,3-cyclohexadiene <=> H+ + Cl- + Chlorobenzene (rxn03824; gapfilling)
O2 + 2 4-CPA <=> 2 Glyoxalate + 2 p-Chlorophenol (rxn03786; gapfilling)
NADPH + O2 + H+ + p-Chlorophenol <=> H2O + NADP + 4-Chlorocatechol (rxn03741; conditional)
O2 + 4-Chlorocatechol <=> 2 H+ + 3-Chloro-cis,cis-muconate (rxn02969; conditional)
  requires: catechol 1,2-dioxygenase (EC 1.13.11.1)
NADH + O2 + H+ + Trichlorobenzene A <=> NAD + 3,4,6-Trichloro-cis-1,2-dihydroxycyclohexa-3,5-diene (rxn04646; conditional)
NAD + 3,4,6-Trichloro-cis-1,2-dihydroxycyclohexa-3,5-diene <=> NADH + H+ + 3,4,6-Trichlorocatechol (rxn04647; conditional)
O2 + 3,4,6-Trichlorocatechol <=> 2 H+ + 2,3,5-Trichloro-cis,cis-muconate (rxn04648; conditional)
  requires: catechol 1,2-dioxygenase (EC 1.13.11.1)
H2O + 2,5-Dichloro-carboxymethylenebut-2-en-4-olide <=> H+ + 2,5-Dichloro-4-oxohex-2-enedioate (rxn04650; conditional)
2 NADH + H+ + 2,5-Dichloro-4-oxohex-2-enedioate <=> 2 NAD + Cl- + 2-Chloro-3-oxoadipate (rxn04663; conditional)
2,3,5-Trichloro-cis,cis-muconate <=> Cl- + 2,5-Dichloro-carboxymethylenebut-2-en-4-olide (rxn04649; conditional)
O2 + 3-Chlorocatechol <=> 2 H+ + 2-Chloro-cis,cis-muconate (rxn04654; conditional)
  requires: catechol 1,2-dioxygenase (EC 1.13.11.1)
2-Chloro-cis,cis-muconate <=> Cl- + trans-4-Carboxymethylenebut-2-en-4-olide (rxn07169; conditional)
H+ + Cl- + Oxidized glutathione + Quinol <=> 2 GSH + Chloroquinol (rxn06893; conditional)
NADH + O2 + H+ + Chlorobenzene <=> NAD + 3-Chloro-cis-1,2-dihydroxycyclohexa-3,5-diene (rxn04671; conditional)
NAD + 3-Chloro-cis-1,2-dihydroxycyclohexa-3,5-diene <=> NADH + H+ + 3-Chlorocatechol (rxn04672; conditional)
2 NADPH + O2 + H+ + PCP <=> H2O + 2 NADP + Cl- + Tetrachlorohydroquinone (rxn06545; conditional)
2 GSH + Tetrachlorohydroquinone <=> H+ + Cl- + Oxidized glutathione + 2,3,6-Trichlorohydroquinone (rxn03702; gapfilling)
2 GSH + 2,3,6-Trichlorohydroquinone <=> Cl- + Oxidized glutathione + 2,6-Dichlorohydroquinone (rxn03703; gapfilling)
2-Chloro-5-oxo-2,5-dihydrofuran-2-acetate <=> H+ + Cl- + 4-Carboxymethylenebut-2-en-4-olide (rxn06711; gapfilling)
H2O + beta-BHC <=> H+ + Cl- + beta-2,3,4,5,6-Pentachlorocyclohexanol (rxn07484; conditional)
H2O + beta-2,3,4,5,6-Pentachlorocyclohexanol <=> H+ + Cl- + beta-2,3,5,6-Tetrachloro-1,4-cyclohexanediol (rxn07485; conditional)
O2 + 3-Chlorocatechol <=> H+ + 3-Chloro-2-hydroxymuconic semialdehyde (rxn07618; conditional)
  requires: biphenyl-2,3-diol 1,2-dioxygenase (EC 1.13.11.39)
NADH + O2 + H+ + 2,4,5-Trichlorophenoxyacetic acid <=> H2O + NAD + Glyoxalate + 2,4,5-Trichlorophenol (rxn11653; conditional)
2 NADH + O2 + H+ + 2,4,5-Trichlorophenol <=> H2O + 2 NAD + Cl- + 2,5-Dichlorohydroquinone (rxn03747; conditional)
2 NADH + O2 + H+ + 2,5-Dichlorohydroquinone <=> H2O + 2 NAD + Cl- + 5-Chloro-1,2,4-trihydroxybenzene (rxn03746; conditional)
5-Chloro-1,2,4-trihydroxybenzene <=> 2 H+ + Cl- + Hydroxybenzoquinone (rxn06908; conditional)
O2 + 4-Chlorocatechol <=> H+ + 5-Chloro-2-hydroxymuconic semialdehyde (rxn03706; conditional)
  requires: catechol 2,3-dioxygenase (EC 1.13.11.2)
2,4,5-Trichloro-2,5-cyclohexadiene-1-ol <=> H+ + Cl- + 2,5-DCP (rxn03780; gapfilling)
H2O + Protoanemonin <=> H+ + cis-Acetylacrylate (rxn03800; conditional)
NADH + 2-Chloromaleylacetate <=> NAD + Cl- + Maleylacetate (rxn06904; conditional)

These steps belong to the pathway Chlorocyclohexane and chlorobenzene degradation.